Organism: Salmonella newport (strain SL254)

Member: Ethanolamine ammonia-lyase small subunit, gene eutC (SNSL254_A2650), UniProt B4T0I5, EC 4.3.1.7
  ethanolamine = acetaldehyde + NH4(+) [RHEA:15313]
  Cofactors: adenosylcob(III)alamin
  Location: Bacterial microcompartment
  Evidence for the pathway: by sequence model

Pathway: ethanolamine degradation (amine and polyamine degradation) in Salmonella newport (strain SL254).
